Pathway figure: RAF/MEK dependence of KRAS mutant pancreatic ductal adenocarcinomas
Paper: RAF/MEK dependence of KRAS mutant pancreatic ductal adenocarcinomas. Aphrothiti J. Hanrahan, et al. Cancer Discov. 2012 Aug;2(8):666-669. PMC5031078, Figure 1
Text mining of the figure suggests these Homo sapiens genes: IRS1, NF1, PDK1, KRAS, RALGDS, PTEN, TP53

Caption: Mutational activation of KRAS is found in >90% of PDA and contributes to tumor initiation and progression of the disease. PDA is almost universally fatal due to late-stage at diagnosis and intrinsic resistance to conventional chemotherapy and radiation. Data from Collisson and colleagues suggests that activation of BRAF (highlighted in red) is sufficient to recapitulate the tumor initiation and progression seen with activated KRAS in mouse and human PDA. These data imply that targeting RAF/MEK/ERK signaling downstream of KRAS may be of clinical utility in PDA. Treatment with MEK inhibitors is associated with a reciprocal increase in AKT activity and MEK inhibitor based combinatorial approaches will be needed to induce durable tumor regressions. Selective inhibitors of RAF (Vemurafinib, Dabrafenib) and MEK (Trametinib) kinases have recently been shown to prolong survival in patients with BRAFV600E mutant melanomas. Selective inhibitors of RAF induce a paradoxical activation of ERK signaling in KRAS mutant tumors whereas MEK inhibitors downregulate ERK pathway activity irrespective of tumor genotype.
